Pathway figure: Top two modules from the PPI interaction networks
Paper: Quantitative proteomic analysis reveals that Luks-PV exerts antitumor activity by regulating the key proteins and metabolic pathways in HepG2 cells. Chang-Cheng Zhao, et al. Anticancer Drugs. 2020 Mar;31(3):223-230. PMC7028286, F5
Candidate Homo sapiens genes, from OCR of the figure and alias matching: CD9, TFRC, CD81, CD63, APP, FN1, NUCB1, ENG, GOLM1, TIMP1, GLS, APLP2, SLC1A5, HK2, SLC2A1, SLC1A1

Caption: Top two modules from the PPI interaction networks. (a) Module 1; (b) module 2; (c) KEGG pathway analysis of proteins in modules 1 and 2. PPI, protein–protein interactome, KEGG, Kyoto Encyclopedia of Genes and Genomes.
